Relations of Homo sapiens pyridoxal in Recon X, through Pathway Commons
These relations were computed from reaction records, so a cited paper may support only one of the underlying steps.

pyridoxal is produced from pyridoxal 5'-phosphate(2-) [PMID 6380540, 14522954]; pyridoxaminium(1+) [PMID 6088736, 9601034]; pyridoxine [PMID 6088736, 9601034].
pyridoxal is used to produce 4-pyridoxate [PMID 6380540]; hydrogen peroxide [PMID 6380540, 22279051]; pyridoxal 5'-phosphate(2-) [PMID 10987144, 15249053]; pyridoxaminium(1+) [PMID 6088736, 9601034]; pyridoxine [PMID 6088736, 9601034].
pyridoxal reacts with ammonium [PMID 6088736, 9601034]; hydrogen peroxide [PMID 6088736, 9601034].